Data on one enzyme class from the literature (BRENDA) (part 6 of 11)
Reaction: cellobiose + acceptor = cellobiono-1,5-lactone + reduced acceptor
Natural substrates and products in Trametes villosa: proposed role of the enzyme in the early events of lignocellulose degradation and wood colonisation [Ludwig 2004]; cellobiose + acceptor -> cellobiono-1,5-lactone + reduced acceptor [Zamocky 2006, Stoica 2006]; D-glucose + acceptor -> D-glucono-1,5-lactone + reduced acceptor [Zamocky 2006]; lactose + acceptor -> 4-O-(beta-D-galactopyranosyl)-D-glucono-1,5-lactone + reduced acceptor [Zamocky 2006, Stoica 2006]; maltose + acceptor -> 4-O-(alpha-D-glucopyranosyl)-D-glucono-1,5-lactone + reduced acceptor [Zamocky 2006]
Substrates and products in Trametes villosa: cellobiose + 2,6-dichlorophenol indophenol -> cellobiono-1,5-lactone + reduced 2,6-dichlorophenol indophenol [Ludwig 2004]; cellopentaose + 2,6-dichlorophenol indophenol -> cellopentaono-1,5-lactone + reduced 2,6-dichlorophenol indophenol [Ludwig 2004]; cellotetraose + 2,6-dichlorophenol indophenol -> cellotetrono-1,5-lactone + reduced 2,6-dichlorophenol indophenol [Ludwig 2004]; D-glucose + 2,6-dichlorophenol indophenol -> D-glucono-1,5-lactone + reduced 2,6-dichlorophenol indophenol [Ludwig 2004]; lactose + 1,4-benzoquinone -> 4-O-(beta-D-galactopyranosyl)-D-glucono-1,5-lactone + 1,4-benzoquinol [Ludwig 2004]; lactose + 2,6-dichlorophenol indophenol -> 4-O-(beta-D-galactopyranosyl)-D-glucono-1,5-lactone + reduced 2,6-dichlorophenol indophenol [Ludwig 2004]; lactose + 3,5-di-tert-butyl-1,2-benzoquinone -> 4-O-(beta-D-galactopyranosyl)-D-glucono-1,5-lactone + ? [Ludwig 2004]; lactose + cytochrome c -> 4-O-(beta-D-galactopyranosyl)-D-glucono-1,5-lactone + reduced cytochrome c [Ludwig 2004]; lactose + Fe(CN)63- -> 4-O-(beta-D-galactopyranosyl)-D-glucono-1,5-lactone + Fe(CN)64- [Ludwig 2004]; lactose + ferricenium ion -> 4-O-(beta-D-galactopyranosyl)-D-glucono-1,5-lactone + ? [Ludwig 2004]; lactose + K3Fe(CN)6 <=> 4-O-(beta-D-galactopyranosyl)-D-glucono-1,5-lactone + reduced K3Fe(CN)6 [Ludwig 2004]; thiocellobiose + 2,6-dichlorophenol indophenol -> thiocellobiono-1,5-lactone + reduced 2,6-dichlorophenol indophenol [Ludwig 2004]; xylobiose + 2,6-dichlorophenol indophenol -> 4-O-beta-D-xylopyranosyl-D-xylono-1,5-lactone + reduced 2,6-dichlorophenol indophenol [Ludwig 2004]; cellobiose + 2,6-dichloroindophenol -> cellobiono-1,5-lactone + reduced 2,6-dichloroindophenol (2,6-dichlorophenol-indolophenol decolouration assay) [Nyanhongo 2007]; cellotetraose + acceptor -> ? [Nyanhongo 2007]; D-glucose + 2,6-dichloroindophenol -> ? [Nyanhongo 2007]; lactose + acceptor -> ? (low activity with maltose and glucose) [Nyanhongo 2007]; maltose + 2,6-dichloroindophenol -> ? [Nyanhongo 2007]; lactose + acceptor -> lactobiono-1,5-lactone + reduced acceptor [Stoica 2009b]; lactose + acceptor -> ? + reduced acceptor [Tasca 2008b]; cellobiose + acceptor -> cellobiono-1,5-lactone + reduced acceptor [Scheiblbrandner 2020]
Cofactors in Trametes villosa: flavin (haemoflavoprotein) [Ludwig 2004]; heme (haemoflavoprotein) [Ludwig 2004]; FAD (one dinucleotide per CDH molecule) [Zamocky 2006]; heme (protoporphyrin IX, protoheme IX, heme b, one heme per CDH molecule) [Zamocky 2006]; FAD [Stoica 2006, Nyanhongo 2007, Stoica 2009b, Tasca 2008b]; heme [Stoica 2006, Stoica 2009b, Tasca 2008b]; cytochrome b (type heme) [Nyanhongo 2007]; FAD (flavocytochrome. Electrochemical methods are used to study the redox potentials of the FAD and the heme b cofactors) [Scheiblbrandner 2020]; heme b (flavocytochrome. Electrochemical methods are used to study the redox potentials of the FAD and the heme b cofactors) [Scheiblbrandner 2020]
KM in Trametes villosa: 0.0012 mM for ferricenium ion (pH 4.5, 30°C, reaction with lactose) [Ludwig 2004]; 0.0018 mM for cytochrome c (pH 4.5, 30°C, reaction with lactose) [Ludwig 2004]; 0.0055 mM for K3Fe(CN)6 (pH 4.5, 30°C, reaction with lactose) [Ludwig 2004]; 0.0099 mM for 2,6-dichlorophenol indophenol (pH 4.5, 30°C, reaction with lactose) [Ludwig 2004]; 0.011 mM for 1,4-benzoquinone (pH 4.5, 30°C, reaction with lactose) [Ludwig 2004]; 0.041 mM for 3,5-di-tert-butyl-1,2-benzoquinone (pH 4.5, 30°C, reaction with lactose) [Ludwig 2004]; 0.21 mM for cellobiose (pH 4.5, 30°C, electron acceptor: 2,6-dichlorophenol indophenol) [Ludwig 2004]; 0.47 mM for cellotetraose (pH 4.5, 30°C, electron acceptor: 2,6-dichlorophenol indophenol) [Ludwig 2004]; 0.51 mM for cellopentaose (pH 4.5, 30°C, electron acceptor: 2,6-dichlorophenol indophenol) [Ludwig 2004]; 2.5 mM for thiocellobiose (pH 4.5, 30°C, electron acceptor: 2,6-dichlorophenol indophenol) [Ludwig 2004]; 3.7 mM for lactose (pH 4.5, 30°C, electron acceptor: 2,6-dichlorophenol indophenol) [Ludwig 2004]; 7.7 mM for xylobiose (pH 4.5, 30°C, electron acceptor: 2,6-dichlorophenol indophenol) [Ludwig 2004]; 350 mM for maltose (pH 4.5, 30°C, electron acceptor: 2,6-dichlorophenol indophenol) [Ludwig 2004]; 1300 mM for D-glucose (pH 4.5, 30°C, electron acceptor: 2,6-dichlorophenol indophenol) [Ludwig 2004]; 0.21 mM for cellobiose [Zamocky 2006]; 3.7 mM for lactose [Zamocky 2006, Tasca 2008b]; 350 mM for maltose [Zamocky 2006]; 1300 mM for D-glucose [Zamocky 2006]; 0.032 mM for cellobiose (at pH 6.0) [Stoica 2006]; 0.081 mM for cellobiose (at pH 4.5) [Stoica 2006]; 0.278 mM for lactose (at pH 6.0) [Stoica 2006]; 0.553 mM for lactose (at pH 4.5) [Stoica 2006]; 0.21 mM for cellobiose (at pH 4.5) [Nyanhongo 2007]; 0.47 mM for cellotetraose (at pH 4.5) [Nyanhongo 2007]; 3.7 mM for lactose (at pH 4.5) [Nyanhongo 2007]; 350 mM for maltose (at pH 4.5) [Nyanhongo 2007]; 1300 mM for D-glucose (at pH 4.5) [Nyanhongo 2007]
kcat in Trametes villosa: 1.92 s-1 for glucose (pH 4.5, 30°C, electron acceptor: 2,6-dichlorophenol indophenol) [Ludwig 2004]; 2.08 s-1 for maltose (pH 4.5, 30°C, electron acceptor: 2,6-dichlorophenol indophenol) [Ludwig 2004]; 14.2 s-1 for cellotetraose (pH 4.5, 30°C, electron acceptor: 2,6-dichlorophenol indophenol) [Ludwig 2004]; 14.7 s-1 for cellopentaose (pH 4.5, 30°C, electron acceptor: 2,6-dichlorophenol indophenol) [Ludwig 2004]; 16.9 s-1 for 3,5-di-tert-butyl-1,2-benzoquinone (pH 4.5, 30°C, reaction with lactose) [Ludwig 2004]; 17.2 s-1 for xylobiose (pH 4.5, 30°C, electron acceptor: 2,6-dichlorophenol indophenol) [Ludwig 2004]; 20.8 s-1 for 1,4-benzoquinone (pH 4.5, 30°C, reaction with lactose) [Ludwig 2004]; 21.4 s-1 for thiocellobiose (pH 4.5, 30°C, electron acceptor: 2,6-dichlorophenol indophenol) [Ludwig 2004]; 23.6 s-1 for cellobiose (pH 4.5, 30°C, electron acceptor: 2,6-dichlorophenol indophenol) [Ludwig 2004]; 26.9 s-1 for lactose (pH 4.5, 30°C, electron acceptor: 2,6-dichlorophenol indophenol) [Ludwig 2004]; 32.5 s-1 for cytochrome c (pH 4.5, 30°C, reaction with lactose) [Ludwig 2004]; 35.6 s-1 for ferricenium ion (pH 4.5, 30°C, reaction with lactose) [Ludwig 2004]; 36.9 s-1 for K3Fe(CN)6 (pH 4.5, 30°C, reaction with lactose) [Ludwig 2004]; 38.1 s-1 for 2,6-dichlorophenol indophenol (pH 4.5, 30°C, reaction with lactose) [Ludwig 2004]; 26.9 s-1 for lactose [Tasca 2008b]
Specific activity in Trametes villosa: 69 µmol/min/mg (assay detects both intact and truncated enzyme) [Ludwig 2004]; 69 µmol/min/mg [Tasca 2008b]
Localisation in Trametes villosa: extracellular [Ludwig 2004, Stoica 2006]
Source tissue in Trametes villosa: culture medium (cellulose-containing) [Ludwig 2004]
Post-translational modification in Trametes villosa: glycoprotein [Zamocky 2006, Tasca 2008b]
Subunits in Trametes villosa: monomer (1 * 98000, SDS-PAGE) [Ludwig 2004]; monomer [Zamocky 2006, Stoica 2006, Nyanhongo 2007]
Molecular weight in Trametes villosa: 89000 Da (gel filtration) [Ludwig 2004]; 98000 Da (1 * 98000, SDS-PAGE) [Ludwig 2004]; 98000 Da (SDS-PAGE) [Nyanhongo 2007]; 89000 Da (11% glycosylation) [Tasca 2008b]
pH optimum in Trametes villosa: 3.5-4.5 (lactose + cytochrome c, in acetate buffer) [Ludwig 2004]; 4.5 (lactose + cytochrome c, in citrate buffer) [Ludwig 2004]; 5 (lactose + 2,6-dichlorophenol indophenol, in citrate buffer) [Ludwig 2004]; 4.5 [Zamocky 2006]; 4.5 (electron acceptor: 2,6-dichloroindophenol) [Tasca 2008b]
pH range in Trametes villosa: 3-5 (pH 3.0: about 60% of maximal activity, pH 5.0: about 70% of maximal activity, lactose + cytochrome c, in acetate buffer) [Ludwig 2004]; 3.5-5.5 (pH 3.5: about 50% of maximal activity, pH 5.5: about 20% of maximal activity, lactose + cytochrome c, in citrate buffer) [Ludwig 2004]; 4-6 (pH 4.0: about 75% of maximal activity, pH 6.0: about 65% of maximal activity, lactose + 2,6-dichlorophenol indophenol, in citrate buffer) [Ludwig 2004]
Temperature optimum in Trametes villosa: 30 °C [Zamocky 2006]
pI in Trametes villosa: 4.2 (isoelectric focusing) [Ludwig 2004]; 4.3 [Nyanhongo 2007]
Thermal stability in Trametes villosa: 24 °C (stable) [Ludwig 2004]; 30 °C (half-life: 160 min) [Ludwig 2004]; 45 °C (half-life: 97 min) [Ludwig 2004]; 60 °C (half-life: 2.5 min) [Ludwig 2004]
Application in Trametes villosa: analysis (development of biosensors, electrochemistry) [Stoica 2006]; industry (CDH is involved in the degradation of the two most prominent biopolymers, cellulose and lignin, CDH can produce both reagents needed for fenton chemistry, H2O2 and ferrous iron complexes, which may migrate into and disrupt the lignocellulose matrix) [Nyanhongo 2007]
Natural substrates and products in Trametes pubescens: proposed role of the enzyme in the early events of lignocellulose degradation and wood colonisation [Ludwig 2004]; cellobiose + acceptor -> cellobiono-1,5-lactone + reduced acceptor [Zamocky 2006]; D-glucose + acceptor -> D-glucono-1,5-lactone + reduced acceptor [Zamocky 2006]; lactose + acceptor -> 4-O-(beta-D-galactopyranosyl)-D-glucono-1,5-lactone + reduced acceptor [Zamocky 2006]; maltose + acceptor -> 4-O-(alpha-D-glucopyranosyl)-D-glucono-1,5-lactone + reduced acceptor [Zamocky 2006]
Substrates and products in Trametes pubescens: cellobiose + 2,6-dichlorophenol indophenol -> cellobiono-1,5-lactone + reduced 2,6-dichlorophenol indophenol [Ludwig 2004]; cellopentaose + 2,6-dichlorophenol indophenol -> cellopentaono-1,5-lactone + reduced 2,6-dichlorophenol indophenol [Ludwig 2004]; cellotetraose + 2,6-dichlorophenol indophenol -> cellotetrono-1,5-lactone + reduced 2,6-dichlorophenol indophenol [Ludwig 2004]; D-glucose + 2,6-dichlorophenol indophenol -> D-glucono-1,5-lactone + reduced 2,6-dichlorophenol indophenol [Ludwig 2004]; lactose + 1,4-benzoquinone -> 4-O-(beta-D-galactopyranosyl)-D-glucono-1,5-lactone + 1,4-benzoquinol [Ludwig 2004]; lactose + 2,6-dichlorophenol indophenol -> 4-O-(beta-D-galactopyranosyl)-D-glucono-1,5-lactone + reduced 2,6-dichlorophenol indophenol [Ludwig 2004]; lactose + 3,5-di-tert-butyl-1,2-benzoquinone -> 4-O-(beta-D-galactopyranosyl)-D-glucono-1,5-lactone + ? [Ludwig 2004]; lactose + cytochrome c -> 4-O-(beta-D-galactopyranosyl)-D-glucono-1,5-lactone + reduced cytochrome c [Ludwig 2004]; lactose + Fe(CN)63- -> 4-O-(beta-D-galactopyranosyl)-D-glucono-1,5-lactone + Fe(CN)64- [Ludwig 2004]; lactose + ferricenium ion -> 4-O-(beta-D-galactopyranosyl)-D-glucono-1,5-lactone + ? [Ludwig 2004]; lactose + K3Fe(CN)6 <=> 4-O-(beta-D-galactopyranosyl)-D-glucono-1,5-lactone + reduced K3Fe(CN)6 [Ludwig 2004]; thiocellobiose + 2,6-dichlorophenol indophenol -> thiocellobiono-1,5-lactone + reduced 2,6-dichlorophenol indophenol [Ludwig 2004]; xylobiose + 2,6-dichlorophenol indophenol -> 4-O-beta-D-xylopyranosyl-D-xylono-1,5-lactone + reduced 2,6-dichlorophenol indophenol [Ludwig 2004]; cellobiose + 2,6-dichloroindophenol -> cellobiono-1,5-lactone + reduced 2,6-dichloroindophenol (2,6-dichlorophenol-indolophenol decolouration assay) [Nyanhongo 2007]; cellopentaose + acceptor -> ? [Nyanhongo 2007]; cellotetraose + acceptor -> ? [Nyanhongo 2007]; D-glucose + 2,6-dichloroindophenol -> ? [Nyanhongo 2007]; lactose + acceptor -> ? [Nyanhongo 2007]; maltose + 2,6-dichloroindophenol -> ? [Nyanhongo 2007]; lactose + 2,6-dichlorophenol-indophenol -> ? [Enayatzamir 2009]
Cofactors in Trametes pubescens: flavin (haemoflavoprotein) [Ludwig 2004]; heme (haemoflavoprotein) [Ludwig 2004]; FAD (one dinucleotide per CDH molecule) [Zamocky 2006]; heme (protoporphyrin IX, protoheme IX, heme b, one heme per CDH molecule) [Zamocky 2006]; cytochrome b (type heme) [Nyanhongo 2007]; FAD [Nyanhongo 2007]
KM in Trametes pubescens: 0.00069 mM for cytochrome c (pH 4.5, 30°C, reaction with lactose) [Ludwig 2004]; 0.00099 mM for ferricenium ion (pH 4.5, 30°C, reaction with lactose) [Ludwig 2004]; 0.0049 mM for 2,6-dichlorophenol indophenol (pH 4.5, 30°C, reaction with lactose) [Ludwig 2004]; 0.0086 mM for K3Fe(CN)6 (pH 4.5, 30°C, reaction with lactose) [Ludwig 2004]; 0.018 mM for 3,5-di-tert-butyl-1,2-benzoquinone (pH 4.5, 30°C, reaction with lactose) [Ludwig 2004]; 0.019 mM for 1,4-benzoquinone (pH 4.5, 30°C, reaction with lactose) [Ludwig 2004]; 0.21 mM for cellobiose (pH 4.5, 30°C, electron acceptor: 2,6-dichlorophenol indophenol) [Ludwig 2004]; 0.42 mM for cellotetraose (pH 4.5, 30°C, electron acceptor: 2,6-dichlorophenol indophenol) [Ludwig 2004]; 0.46 mM for cellopentaose (pH 4.5, 30°C, electron acceptor: 2,6-dichlorophenol indophenol) [Ludwig 2004]; 1.8 mM for thiocellobiose (pH 4.5, 30°C, electron acceptor: 2,6-dichlorophenol indophenol) [Ludwig 2004]; 2.4 mM for lactose (pH 4.5, 30°C, electron acceptor: 2,6-dichlorophenol indophenol) [Ludwig 2004]; 7.3 mM for xylobiose (pH 4.5, 30°C, electron acceptor: 2,6-dichlorophenol indophenol) [Ludwig 2004]; 390 mM for maltose (pH 4.5, 30°C, electron acceptor: 2,6-dichlorophenol indophenol) [Ludwig 2004]; 890 mM for D-glucose (pH 4.5, 30°C, electron acceptor: 2,6-dichlorophenol indophenol) [Ludwig 2004]; 0.21 mM for cellobiose [Zamocky 2006]; 2.4 mM for lactose [Zamocky 2006]; 390 mM for maltose [Zamocky 2006]; 890 mM for D-glucose [Zamocky 2006]; 0.21 mM for cellobiose (at pH 4.5) [Nyanhongo 2007]; 0.42 mM for cellotetraose (at pH 4.5) [Nyanhongo 2007]; 0.46 mM for cellopentaose (at pH 4.5) [Nyanhongo 2007]; 2.4 mM for lactose (at pH 4.5) [Nyanhongo 2007]; 390 mM for maltose (at pH 4.5) [Nyanhongo 2007]; 890 mM for D-glucose (at pH 4.5) [Nyanhongo 2007]
kcat in Trametes pubescens: 1.31 s-1 for D-glucose (pH 4.5, 30°C, electron acceptor: 2,6-dichlorophenol indophenol) [Ludwig 2004]; 1.92 s-1 for maltose (pH 4.5, 30°C, electron acceptor: 2,6-dichlorophenol indophenol) [Ludwig 2004]; 13.9 s-1 for cellopentaose (pH 4.5, 30°C, electron acceptor: 2,6-dichlorophenol indophenol) [Ludwig 2004]; 15 s-1 for cellotetraose (pH 4.5, 30°C, electron acceptor: 2,6-dichlorophenol indophenol) [Ludwig 2004]; 18.3 s-1 for xylobiose (pH 4.5, 30°C, electron acceptor: 2,6-dichlorophenol indophenol) [Ludwig 2004]; 19.4 s-1 for thiocellobiose (pH 4.5, 30°C, electron acceptor: 2,6-dichlorophenol indophenol) [Ludwig 2004]; 21.9 s-1 for cellobiose (pH 4.5, 30°C, electron acceptor: 2,6-dichlorophenol indophenol) [Ludwig 2004]; 24.2 s-1 for 3,5-di-tert-butyl-1,2-benzoquinone (pH 4.5, 30°C, reaction with lactose) [Ludwig 2004]; 25.6 s-1 for 2,6-dichlorophenol indophenol (pH 4.5, 30°C, reaction with lactose) [Ludwig 2004]; 25.8 s-1 for lactose (pH 4.5, 30°C, electron acceptor: 2,6-dichlorophenol indophenol) [Ludwig 2004]; 27.5 s-1 for 1,4-benzoquinone (pH 4.5, 30°C, reaction with lactose) [Ludwig 2004]; 27.8 s-1 for K3Fe(CN)6 (pH 4.5, 30°C, reaction with lactose) [Ludwig 2004]; 29.4 s-1 for cytochrome c (pH 4.5, 30°C, reaction with lactose) [Ludwig 2004]; 34.7 s-1 for ferricenium ion (pH 4.5, 30°C, reaction with lactose) [Ludwig 2004]
Specific activity in Trametes pubescens: 62 µmol/min/mg (assay detects both intact and truncated enzyme) [Ludwig 2004]
Localisation in Trametes pubescens: extracellular [Ludwig 2004]
Source tissue in Trametes pubescens: culture medium (cellulose-containing) [Ludwig 2004]
Post-translational modification in Trametes pubescens: glycoprotein [Zamocky 2006]
Subunits in Trametes pubescens: monomer (1 * 100000, SDS-PAGE) [Ludwig 2004]; monomer [Zamocky 2006, Nyanhongo 2007]
Molecular weight in Trametes pubescens: 90000 Da (gel filtration) [Ludwig 2004]; 100000 Da (1 * 100000, SDS-PAGE) [Ludwig 2004]; 100000 Da (SDS-PAGE) [Nyanhongo 2007]
pH optimum in Trametes pubescens: 3.5 (lactose + cytochrome c, in acetate buffer) [Ludwig 2004]; 4.5 (lactose + 2,6-dichlorophenol indophenol or cytochrome c, in citrate buffer) [Ludwig 2004]; 4.5 [Zamocky 2006]
pH range in Trametes pubescens: 3-5 (pH 3.0: about 70% of maximal activity, pH 5.0: about 40% of maximal activity, lactose + cytochrome c, in acetate buffer) [Ludwig 2004]; 3.5-5.5 (pH 3.5: about 50% of maximal activity, pH 5.5: about 20% of maximal activity, lactose + 2,6-dichlorophenol indophenol, in citrate buffer) [Ludwig 2004]; 4-6 (pH 4.0: about 70% of maximal activity, pH 6.0: about 40% of maximal activity, lactose + 2,6-dichlorophenol indophenol, in citrate buffer) [Ludwig 2004]
Temperature optimum in Trametes pubescens: 30 °C [Zamocky 2006]
pI in Trametes pubescens: 4.2 (isoelectric focusing) [Ludwig 2004]; 4.4 [Nyanhongo 2007]
Thermal stability in Trametes pubescens: 24 °C (6 h, 23% loss of activity) [Ludwig 2004]; 30 °C (half-life: 34 min) [Ludwig 2004]; 45 °C (half-life: 17 min) [Ludwig 2004]; 60 °C (half-life: less than 1 min) [Ludwig 2004]
Application in Trametes pubescens: industry (CDH is involved in the degradation of the two most prominent biopolymers, cellulose and lignin, CDH can produce both reagents needed for fenton chemistry, H2O2 and ferrous iron complexes, which may migrate into and disrupt the lignocellulose matrix) [Nyanhongo 2007]
Natural substrates and products in Thermothielavioides terrestris: cellobiose + 2,6-dichlorophenol-indophenol -> cellobiono-1,5-lactone + reduced 2,6-dichlorophenol-indophenol [Langston 2012a]; cellopentaose + 2,6-dichlorophenol-indophenol -> ? + reduced 2,6-dichlorophenol-indophenol [Langston 2012a]; cellotetraose + 2,6-dichlorophenol-indophenol -> ? + reduced 2,6-dichlorophenol-indophenol [Langston 2012a]; cellotriose + 2,6-dichlorophenol-indophenol -> ? + reduced 2,6-dichlorophenol-indophenol [Langston 2012a]; D-glucose + 2,6-dichlorophenol-indophenol -> ? + reduced 2,6-dichlorophenol-indophenol [Langston 2012a]; D-xylose + 2,6-dichlorophenol-indophenol -> ? + reduced 2,6-dichlorophenol-indophenol [Langston 2012a]; lactose + 2,6-dichlorophenol-indophenol -> ? + reduced 2,6-dichlorophenol-indophenol [Langston 2012a]; maltose + 2,6-dichlorophenol-indophenol -> ? + reduced 2,6-dichlorophenol-indophenol [Langston 2012a]; when incubated with insoluble microcrystalline cellulose (avicel) at pH 5.0 and ambient temperature (about 24°C), only 0.1% of the original enzyme activity remains in the supernatant as assayed with cellobiose and 2,6-dichlorophenol-indophenol [Langston 2012a]
Substrates and products in Thermothielavioides terrestris: cellobiose + 2,6-dichlorophenol indophenol -> cellobiono-1,5-lactone + reduced 2,6-dichlorophenol indophenol [Langston 2012b]; cellopentaose + 2,6-dichlorophenol indophenol -> cellopentaono-1,5-lactone + reduced 2,6-dichlorophenol indophenol [Langston 2012b]; cellotetraose + 2,6-dichlorophenol indophenol -> cellotetraono-1,5-lactone + reduced 2,6-dichlorophenol indophenol [Langston 2012b]; cellotriose + 2,6-dichlorophenol indophenol -> cellotriono-1,5-lactone + reduced 2,6-dichlorophenol indophenol [Langston 2012b]; lactose + 2,6-dichlorophenol indophenol -> 4-O-(beta-D-galactopyranosyl)-D-glucono-1,5-lactone + reduced 2,6-dichlorophenolindophenol [Langston 2012b]; no electron acceptor: oxygen. Very poor substrates: maltose, glucose [Langston 2012b]
Cofactors in Thermothielavioides terrestris: FAD [Langston 2012a]; heme [Langston 2012a]; flavin (protein displays absorption maximum at 419 nm with a broad tail from about 450-480 nm, corresponding to the ferric heme and flavin groups respectively) [Langston 2012b]; heme (protein displays absorption maximum at 419 nm with a broad tail from about 450-480 nm, corresponding to the ferric heme and flavin groups respectively) [Langston 2012b]
KM in Thermothielavioides terrestris: 0.0039 mM for cellobiose (in 50 mM MES buffer (pH 6.0), at 25°C) [Langston 2012a]; 0.0056 mM for cellotetraose (in 50 mM MES buffer (pH 6.0), at 25°C) [Langston 2012a]; 0.0075 mM for cellopentaose (in 50 mM MES buffer (pH 6.0), at 25°C) [Langston 2012a]; 0.0082 mM for cellotriose (in 50 mM MES buffer (pH 6.0), at 25°C) [Langston 2012a]; 0.023 mM for lactose (in 50 mM MES buffer (pH 6.0), at 25°C) [Langston 2012a]; 0.078 mM for 2,6-dichlorophenol-indophenol (in 50 mM MES buffer (pH 6.0), at 25°C) [Langston 2012a]; 2.5 mM for maltose (in 50 mM MES buffer (pH 6.0), at 25°C) [Langston 2012a]; 54 mM for D-glucose (in 50 mM MES buffer (pH 6.0), at 25°C) [Langston 2012a]; 1000 mM for D-xylose (in 50 mM MES buffer (pH 6.0), at 25°C) [Langston 2012a]; 0.0039 mM for cellobiose (pH 6.0, 25°C) [Langston 2012b]; 0.0056 mM for cellotetraose (pH 6.0, 25°C) [Langston 2012b]; 0.0075 mM for cellopentaose (pH 6.0, 25°C) [Langston 2012b]; 0.0082 mM for cellotriose (pH 6.0, 25°C) [Langston 2012b]; 0.023 mM for lactose (pH 6.0, 25°C) [Langston 2012b]; 0.078 mM for 2,6-dichlorophenol indophenol (pH 6.0, 25°C) [Langston 2012b]
kcat in Thermothielavioides terrestris: 0.17 s-1 for maltose (in 50 mM MES buffer (pH 6.0), at 25°C) [Langston 2012a]; 0.33 s-1 for D-xylose (in 50 mM MES buffer (pH 6.0), at 25°C) [Langston 2012a]; 1.01 s-1 for D-glucose (in 50 mM MES buffer (pH 6.0), at 25°C) [Langston 2012a]; 1.23 s-1 for cellobiose (in 50 mM MES buffer (pH 6.0), at 25°C) [Langston 2012a]; 1.23 s-1 for cellotetraose (in 50 mM MES buffer (pH 6.0), at 25°C) [Langston 2012a]; 1.23 s-1 for cellopentaose (in 50 mM MES buffer (pH 6.0), at 25°C) [Langston 2012a]; 1.25 s-1 for cellotriose (in 50 mM MES buffer (pH 6.0), at 25°C) [Langston 2012a]; 1.4 s-1 for lactose (in 50 mM MES buffer (pH 6.0), at 25°C) [Langston 2012a]; 2.05 s-1 for 2,6-dichlorophenol-indophenol (in 50 mM MES buffer (pH 6.0), at 25°C) [Langston 2012a]; 1.23 s-1 for cellobiose (pH 6.0, 25°C) [Langston 2012b]; 1.23 s-1 for cellotetraose (pH 6.0, 25°C) [Langston 2012b]; 1.23 s-1 for cellopentaose (pH 6.0, 25°C) [Langston 2012b]; 1.25 s-1 for cellotriose (pH 6.0, 25°C) [Langston 2012b]; 1.4 s-1 for lactose (pH 6.0, 25°C) [Langston 2012b]; 2 s-1 for 2,6-dichlorophenol indophenol (pH 6.0, 25°C) [Langston 2012b]
kcat/KM in Thermothielavioides terrestris: 0.00033 mM-1 s-1 for D-xylose (in 50 mM MES buffer (pH 6.0), at 25°C) [Langston 2012a]; 0.019 mM-1 s-1 for D-glucose (in 50 mM MES buffer (pH 6.0), at 25°C) [Langston 2012a]; 0.068 mM-1 s-1 for maltose (in 50 mM MES buffer (pH 6.0), at 25°C) [Langston 2012a]; 62 mM-1 s-1 for lactose (in 50 mM MES buffer (pH 6.0), at 25°C) [Langston 2012a]; 150 mM-1 s-1 for cellotriose (in 50 mM MES buffer (pH 6.0), at 25°C) [Langston 2012a]; 160 mM-1 s-1 for cellopentaose (in 50 mM MES buffer (pH 6.0), at 25°C) [Langston 2012a]; 220 mM-1 s-1 for cellotetraose (in 50 mM MES buffer (pH 6.0), at 25°C) [Langston 2012a]; 320 mM-1 s-1 for cellobiose (in 50 mM MES buffer (pH 6.0), at 25°C) [Langston 2012a]; 62 mM-1 s-1 for lactose (pH 6.0, 25°C) [Langston 2012b]; 150 mM-1 s-1 for cellotriose (pH 6.0, 25°C) [Langston 2012b]; 160 mM-1 s-1 for cellopentaose (pH 6.0, 25°C) [Langston 2012b]; 220 mM-1 s-1 for cellotetraose (pH 6.0, 25°C) [Langston 2012b]; 3230 mM-1 s-1 for cellobiose (pH 6.0, 25°C) [Langston 2012b]
Specific activity in Thermothielavioides terrestris: 0.85 µmol/min/mg (purified enzyme, with cellobiose as substrate, in 50 mM MES buffer (pH 6.0), at 25°C) [Langston 2012a]; 0.85 µmol/min/mg (pH 6.0, 25°C) [Langston 2012b]
Localisation in Thermothielavioides terrestris: secretome [Langston 2012a]
Post-translational modification in Thermothielavioides terrestris: glycoprotein (approximately 40% of the expressed and processed protein represents glycosylation) [Langston 2012a]; glycoprotein (about 40% carbohydrate content) [Langston 2012b]
Subunits in Thermothielavioides terrestris: x * 125000, SDS-PAGE [Langston 2012a]; x * 125000, SDS-PAGE, x * 90000, deglycosylated protein, x * 85600, calculated [Langston 2012b]
Molecular weight in Thermothielavioides terrestris: 125000 Da (x * 125000, SDS-PAGE) [Langston 2012a]
pH optimum in Thermothielavioides terrestris: 6 [Langston 2012a]
pH range in Thermothielavioides terrestris: 4-6 (below pH 4.0, and particularly above pH 6.0, the activity is observed to drop (65% activity at pH 3.0, 45% activity at pH 7.0 and no activity at pH 9.0)) [Langston 2012a]
Thermal stability in Thermothielavioides terrestris: 65-87 °C (the enzyme unfolds over the range of 65-87°C, with a Tm value of 80.2°C) [Langston 2012a]; 80.2 °C (melting temperature) [Langston 2012b]
Cloning in Thermothielavioides terrestris: expressed in Aspergillus oryzae Jal355 cells [Langston 2012a]; expression in Aspergillus oryzae [Langston 2012b]
Purification in Thermothielavioides terrestris: Mono Q column chromatography and Source 15PHE column chromatography [Langston 2012a]
Substrates and products in Thermothelomyces heterothallicus: 4-beta-glucosylmannose + acceptor -> ? (47% the rate of cellobiose oxidation) [Coudray 1982]; cellobiose + acceptor -> cellobiono-1,5-lactone + reduced acceptor (electron acceptors: phenol blue, Fe3+, methylene blue, 3,5-di-tert-butyl-1,2-benzoquinone, p-benzoquinone, potassium ferricyanide, cytochrome c) [Coudray 1982, Cossar 1986, Canevascini 1988, Subramaniam 1999]; cellotetraose + acceptor -> cellotetrono-1,5-lactone + reduced acceptor [Coudray 1982, Subramaniam 1999]; cellotriose + acceptor -> cellotriono-1,5-lactone + reduced acceptor [Coudray 1982]; lactose + acceptor -> 4-O-(beta-D-galactopyranosyl)-D-glucono-1,5-lactone + reduced acceptor [Coudray 1982, Subramaniam 1999]; xylobiose + acceptor -> 4-O-beta-D-xylopyranosyl-D-xylono-1,5-lactone + reduced acceptor (38% the rate of cellobiose oxidation) [Coudray 1982]; cellobiose + 2,6-dichlorophenolindophenol <=> cellobiono-1,5-lactone + reduced 2,6-dichlorophenolindophenol [Subramaniam 1999]; cellobiose + cytochrome c <=> cellobiono-1,5-lactone + reduced cytochrome c [Subramaniam 1999]; cellobiose + ferricyanide <=> cellobiono-1,5-lactone + ferrocyanide [Subramaniam 1999]; cellobiose + acceptor -> cellobiono-1,5-lactone + reduced acceptor [Henriksson 2000]
Metals and ions in Thermothelomyces heterothallicus: Mg2+ (stimulates activity up to 2fold) [Coudray 1982]
KM in Thermothelomyces heterothallicus: 0.0069 mM for cellobiose [Coudray 1982]; 0.00067 mM for cytochrome c (at 25°C) [Subramaniam 1999]; 0.00067 mM for cytochrome c (at pH 4.5 and 25°C) [Subramaniam 1999]; 0.001 mM for cytochrome c (at 45°C) [Subramaniam 1999]; 0.001 mM for cytochrome c (at pH 4.5 and 45°C) [Subramaniam 1999]; 0.0024 mM for 2,6-dichlorophenolindophenol (at 25°C) [Subramaniam 1999]; 0.0024 mM for 2,6-dichlorophenolindophenol (at pH 4.5 and 25°C) [Subramaniam 1999]; 0.0034 mM for cellobiose (at 25°C) [Subramaniam 1999]; 0.0037 mM for 2,6-dichlorophenolindophenol (at 45°C) [Subramaniam 1999]; 0.0037 mM for 2,6-dichlorophenolindophenol (at pH 4.5 and 45°C) [Subramaniam 1999]; 0.0045 mM for ferricyanide (at 25°C) [Subramaniam 1999]; 0.0045 mM for ferricyanide (at pH 4.5 and 25°C) [Subramaniam 1999]; 0.0058 mM for cellobiose (at 25°C) [Subramaniam 1999]; 0.0064 mM for cellotetraose (at 25°C) [Subramaniam 1999]; 0.0067 mM for ferricyanide (at 45°C) [Subramaniam 1999]; 0.0067 mM for ferricyanide (at pH 4.5 and 45°C) [Subramaniam 1999]; 0.011 mM for cellotetraose (at 25°C) [Subramaniam 1999]; 0.0281 mM for lactose (at 25°C) [Subramaniam 1999]; 0.05 mM for lactose (at 45°C) [Subramaniam 1999]
kcat in Thermothelomyces heterothallicus: 5.9 s-1 for lactose (at 25°C) [Subramaniam 1999]; 6.1 s-1 for cellobiose (at 25°C) [Subramaniam 1999]; 6.1 s-1 for cellotetraose (at 25°C) [Subramaniam 1999]; 7.3 s-1 for cytochrome c (at 25°C) [Subramaniam 1999]; 7.5 s-1 for 2,6-dichlorophenolindophenol (at 25°C) [Subramaniam 1999]; 12.8 s-1 for ferricyanide (at 25°C) [Subramaniam 1999]; 15.1 s-1 for cellotetraose (at 25°C) [Subramaniam 1999]; 16.1 s-1 for cellobiose (at 25°C) [Subramaniam 1999]; 16.8 s-1 for lactose (at 45°C) [Subramaniam 1999]; 18.3 s-1 for 2,6-dichlorophenolindophenol (at 45°C) [Subramaniam 1999]; 20.8 s-1 for cytochrome c (at 45°C) [Subramaniam 1999]; 24.1 s-1 for ferricyanide (at 45°C) [Subramaniam 1999]
Specific activity in Thermothelomyces heterothallicus: 4.755 µmol/min/mg [Canevascini 1988]; 5.3 µmol/min/mg (at pH 4.0 and 25°C) [Subramaniam 1999]; 13.4 µmol/min/mg (cytochrome c reduction at 60°C) [Subramaniam 1999]
Localisation in Thermothelomyces heterothallicus: extracellular (bound to mycelium from which it is released into the extracellular medium) [Coudray 1982, Cossar 1986]; extracellular [Canevascini 1988, Subramaniam 1999, Henriksson 2000]
Source tissue in Thermothelomyces heterothallicus: culture filtrate [Coudray 1982]; culture medium (bound to mycelium from which it is released into the extracellular medium) [Coudray 1982, Cossar 1986]; culture medium [Canevascini 1988, Subramaniam 1999, Henriksson 2000]
Post-translational modification in Thermothelomyces heterothallicus: glycoprotein (difference in apparent molecular weight and that observed by SDS-PAGE might be due to glycosylation, six potential glycosylation sites in enzyme amino acid sequence) [Subramaniam 1999]
Subunits in Thermothelomyces heterothallicus: monomer (1 * 95000, SDS-PAGE) [Subramaniam 1999]
Molecular weight in Thermothelomyces heterothallicus: 95000 Da (gel filtration) [Subramaniam 1999]
pH optimum in Thermothelomyces heterothallicus: 3.5-4.5 (acceptor: methylene blue) [Coudray 1982]; 5-6 (acceptor: 2,6-dichlorophenolindophenol) [Coudray 1982]; 7 (acceptor: 3,5-di-tert-butyl-1,2-benzoquinone) [Coudray 1982]; 8-9 (acceptor: phenazine methosulfate) [Coudray 1982]
Temperature optimum in Thermothelomyces heterothallicus: 60 °C [Subramaniam 1999]
Thermal stability in Thermothelomyces heterothallicus: 50-70 °C (thermostable enzyme, 10 h half-life at 60°C, 3 h at 70°C) [Subramaniam 1999]
Cloning in Thermothelomyces heterothallicus: expression in Escherichia coli [Subramaniam 1999]
Purification in Thermothelomyces heterothallicus: enrichment, virtually free of cellulase [Canevascini 1988]; ammonium sulfate, Phenyl-Sepharose, Sephacryl S-200, Mono Q [Subramaniam 1999]
Application in Thermothelomyces heterothallicus: analysis (enzyme is used in highly selective amperometric biosensors) [Henriksson 2000]

Enzyme: EC 1.1.99.18: cellobiose dehydrogenase (acceptor).
Protein in Trametes villosa: CBS 334.49 [Ludwig 2004]; Basidiomycete [Zamocky 2006]; studied in [Stoica 2006, Stoica 2009b, Tasca 2008b, Scheiblbrandner 2020]; white-rot basidiomycota [Nyanhongo 2007]
Names used in Trametes villosa: TvCDH [Ludwig 2004]; Cdh [Zamocky 2006, Stoica 2006, Scheiblbrandner 2020]; cellobiose dehydrogenase [Zamocky 2006, Stoica 2006, Stoica 2009b, Tasca 2008b]; cellobiose oxidase [Zamocky 2006]; cellobiose:(acceptor) 1-oxidoreductase [Zamocky 2006]; cellobiose:quinone oxidoreductase [Zamocky 2006]; cellobiose dehydrogenase (CDH) [Nyanhongo 2007]
Protein in Trametes pubescens: studied in [Ludwig 2004, Enayatzamir 2009]; Basidiomycete [Zamocky 2006]; white-rot basidiomycota [Nyanhongo 2007]
Names used in Trametes pubescens: TpCDH [Ludwig 2004]; Cdh [Zamocky 2006]; cellobiose dehydrogenase [Zamocky 2006, Enayatzamir 2009]; cellobiose oxidase [Zamocky 2006]; cellobiose:(acceptor) 1-oxidoreductase [Zamocky 2006]; cellobiose:quinone oxidoreductase [Zamocky 2006]; cellobiose dehydrogenase (CDH) [Nyanhongo 2007]
Protein in Thermothielavioides terrestris: studied in [Langston 2012a]; THITE_59724 (G2RB43) [Langston 2012b]
Names used in Thermothielavioides terrestris: cbdA [Langston 2012a, Langston 2012b]; Cdh [Langston 2012a, Langston 2012b]; Thite_59724 [Langston 2012b]
Protein in Thermothelomyces heterothallicus: studied in [Coudray 1982, Cossar 1986, Canevascini 1988, Subramaniam 1999, Henriksson 2000]

References:
[Coudray 1982] Coudray, M.R.; Canevascini, G.; Meier, H. Characterization of a cellobiose dehydrogenase in the cellulolytic fungus Sporotrichum (Chrysosporium) thermophile (1982), Biochem. J., 203, 277-284.
[Cossar 1986] Cossar, D.; Canevascini, G. Cellular enzyme production during continuous culture growth of Sporotrichum (Chrysosporuium) thermophile (1986), Appl. Microbiol. Biotechnol., 24, 306-310.
[Canevascini 1988] Canevascini, G. Cellulase enzyme production during continuous culture growth of Sporotrichum (Chrysosporium) thermophile (1988), Methods Enzymol., 160, 443-448.
[Subramaniam 1999] Subramaniam, S.S.; Nagalla, S.R.; Renganathan, V. Cloning and characterization of a thermostable cellobiose dehydrogenase from Sporotrichum thermophile (1999), Arch. Biochem. Biophys., 365, 223-230.
[Henriksson 2000] Henriksson, G.; Johansson, G.; Pettersson, G. A critical review of cellobiose dehydrogenase (2000), J. Biotechnol., 10, 93-113.
[Ludwig 2004] Ludwig, R.; Salamon, A.; Varga, J.; Zamocky, M.; Peterbauer, C.K.; Kulbe, K.D.; Haltrich, D. Characterization of cellobiose dehydrogenase from the white rot fungi Trametes pubescens and Trametes villosa (2004), Appl. Microbiol. Biotechnol., 64, 213-222.
[Zamocky 2006] Zamocky, M.; Ludwig, R.; Peterbauer, C.; Hallberg, B.M.; Divne, C.; Nicholls, P.; Haltrich, D. Cellobiose dehydrogenase--a flavocytochrome from wood-degrading, phytopathogenic and saprotropic fungi (2006), Curr. Protein Pept. Sci., 7, 255-280.
[Stoica 2006] Stoica, L.; Ruzgas, T.; Ludwig, R.; Haltrich, D.; Gorton, L. Direct electron transfer--a favorite electron route for cellobiose dehydrogenase (CDH) from Trametes villosa. Comparison with CDH from Phanerochaete chrysosporium (2006), Langmuir, 22, 10801-10806.
[Nyanhongo 2007] Nyanhongo, G.S.; Guebitz, G.; Sukyai, P.; Leitner, C.; Haltrich, D.; Ludwig, R. Oxidoreductases from Trametes spp. in biotechnology: a wealth of catalytic activity (2007), Food Technol. Biotechnol., 45, 250-268.
[Stoica 2009b] Stoica, L.; Dimcheva, N.; Ackermann, Y.; Karnicka, K.; Guschin, D.; Kulesza, P.; Rogalski, J.; Haltrich, D.; Ludwig, R.; Gorton, L.; Schuhmann, W. Membrane-less biofuel cell based on cellobiose dehydrogenase (anode)/laccase (cathode) wired via specific Os-redox polymers (2009), Fuel Cells, 9, 53-62.
[Enayatzamir 2009] Enayatzamir, K.; Tabandeh, F.; Yakhchali, B.; Alikhani, H.A.; Rodriguez Couto, S. Assessment of the joint effect of laccase and cellobiose dehydrogenase on the decolouration of different synthetic dyes (2009), J. Hazard. Mater., 169, 176-181.
[Tasca 2008b] Tasca, F.; Gorton, L.; Harreither, W.; Haltrich, D.; Ludwig, R.; Nöll, G. Direct electron transfer at cellobiose dehydrogenase modified anodes for biofuel cells (2008), J. Phys. Chem. C Nanomater. Interfaces, 112, 9956-9961.
[Langston 2012a] Langston, J.A.; Brown, K.; Xu, F.; Borch, K.; Garner, A.; Sweeney, M.D. Cloning, expression, and characterization of a cellobiose dehydrogenase from Thielavia terrestris induced under cellulose growth conditions (2012), Biochim. Biophys. Acta, 1824, 802-812.
[Langston 2012b] Langston, J.A.; Brown, K.; Xu, F.; Borch, K.; Garner, A.; Sweeney, M.D. Cloning, expression, and characterization of a cellobiose dehydrogenase from Thielavia terrestris induced under cellulose growth conditions (2012), Biochim. Biophys. Acta, 1824, 802-812 .
[Scheiblbrandner 2020] Scheiblbrandner, S.; Ludwig, R. Cellobiose dehydrogenase Bioelectrochemical insights and applications (2020), Bioelectrochemistry, 131, 107345 .